Organisms with evidence: Saccharomyces cerevisiae S288C, Pimpinella anisum
Source: MetaCyc

Reaction steps:
1. 4-coumaryl alcohol + acetyl-CoA => coumaryl acetate + coenzyme A (EC 2.3.1.224)
   enzyme: 4-coumaryl alcohol acetyltransferase [Saccharomyces cerevisiae], encoded by ATF1 (YOR377W); located in membrane
   enzyme: p-coumaryl alcohol acetyltransferase, gene not recorded
2. coumaryl acetate + NADPH => trans-anol + acetate + NADP+ (EC 1.1.1.-)
   enzyme: anol synthase [Pimpinella anisum], encoded by AIS1 (B8RCD2); inhibited by Fe2+, Cu2+, Zn2+
3. S-adenosyl-L-methionine + trans-anol => t-anethole + H+ + S-adenosyl-L-homocysteine (EC 2.1.1.279)
   enzyme: SAM:t-anol O-methyltransferase [Pimpinella anisum], encoded by AIMT1 (B8RCD3); inhibited by Cu2+, Zn2+
   enzyme: SAM: anol-O-methyltransferase, gene not recorded; activated by Mg2+, dithioerythritol; inhibited by EDTA, S-adenosyl-L-homocysteine (competitive)
   enzyme: anol O-methyltransferase, gene not recorded

Genes (3): ATF1, AIS1, AIMT1

Pathway name: t-anethole biosynthesis

Identifier: PWY-5867
Synonyms: fennel volatiles biosynthesis
Pathway class: Cinnamate Biosynthesis
Expected taxonomic range: Viridiplantae
Expected taxonomic range: Viridiplantae
